HLTF (helicase like transcription factor)
Homo sapiens, OmniPath curated transcription factor targets

Targets, with the resources that list them (3):
- HERC2 (HECT and RLD domain containing E3 ubiquitin protein ligase 2): TRRUST; PMID 22234890
- OCA2 (OCA2 melanosomal transmembrane protein): TRRUST; PMID 22234890
- SERPINE1 (serpin family E member 1): PAZAR; PMID 11877282, 8672239, 9427542
